Caption: One Health security risk intelligence of the multidimensional impacts of Hurricane Melissa in Jamaica, 2025. “Intelligence” is used here to mean an integrated decision-oriented interpretation of hazard, exposure, vulnerability, surveillance, and response information. The figure was created by the authors as a conceptual synthesis not as a statistical model, using the evidence base and analytic approach described in the text. This conceptual figure illustrates how Hurricane Melissa generated interdependent human, animal, plant, environmental and infrastructural risks across multiple post-disaster pathways. (Panel A) depicts the infrastructure–waterborne disease pathway, linking damaged housing, water, sewerage and road systems to unsafe water storage, pathogen amplification, antimicrobial resistance (AMR), health-system strain and delayed recovery. (Panel B) shows potential risks arising from moribund animals and human remains, including water and soil contamination, accelerated decomposition under heat, and subsequent health-system burden. (Panel C) illustrates potential hazardous chemical exposure pathways associated with damaged solar photovoltaic infrastructure, agrochemicals, pesticides, mining-related materials and other toxic substances. (Panel D) depicts debris, stagnant water, poor waste disposal, vector proliferation and vector-borne disease transmission. (Panel E) shows flood-damaged infrastructure leading to mould contamination, asthma, allergies, chronic respiratory morbidity and delayed recovery. (Panel F) illustrates grid failure, fuel scarcity, generator use, open burning, bushfires or wildfires, air pollution and related cardiopulmonary health-system strain. (Panel G) depicts broader potential biosecurity consequences, including reduced border security, illegal migration, humanitarian aid flows, invasive alien species, human, animal and plant pest or pathogen risks, AMR, and weakened population resilience. Numbers within each panel indicate sequential steps in each risk pathway and do not represent quantitative rankings. Solid black arrows indicate primary causal progression within each pathway. Red dashed arrows indicate cross-pathway spillovers or interactions between panels, while blue dashed arrows indicate indirect environmental contamination pathways. The background colours distinguish thematic domains and are illustrative rather than quantitative. The asterisk denotes AMR, antimicrobial resistance, which is treated as a cross-cutting One Health risk amplified by healthcare disruption, contaminated environments, animal losses, inappropriate antimicrobial use, and weakened surveillance
Paper: From the Eye of the Storm to Epidemiological Footprints After the Floods: Viral, Vector-Borne, and One Health Risks Post-Hurricane Melissa in Jamaica. Kirk O. Douglas, et al. Viruses. 2026 Jun;18(6). PMC13307775, F2
Pathway figure: One Health security risk intelligence of the multidimensional impacts of Hurricane Melissa in Jamaica, 2025
